Organism: Homo sapiens
Source: scConnect, family

Members (5):
1. ATP13A1, ATP13A2, ATP13A3, ATP13A4, ATP13A5

Category: P5 P-type ATPases: Mn2+-ATPases